Enzyme: PR:000035742
Species: Arabidopsis thaliana
Database: iPTMnet
Note: the organism is that of the substrates

Substrates (phosphorylation sites) (2):
- BES1 (Brassinosteroid signaling positive regulator (BZR1) family protein): S101 (PRO); S109 (PRO); S113 (PRO); S117 (PRO); S121 (PRO); S125 (PRO); S129 (PRO); S133 (PRO); S137 (PRO); S171 (PRO); T105 (PRO); T175 (PRO); PMID 20387034
- BZR1 (Brassinosteroid signaling positive regulator (BZR1) family protein): S173 (PRO); PMID 17681130
